Pathway figure: Schematic model depicting the possible mechanisms of nobiletin-mediated inhibition of renal cancer cell proliferation
Paper: Nobiletin Inhibits Cell Viability via the SRC/AKT/STAT3/YY1AP1 Pathway in Human Renal Carcinoma Cells. Di Wei, et al. Front Pharmacol. 2019;10:690. PMC6635658, F7
Text mining of the figure suggests these Homo sapiens genes: SRC, STAT3, YY1AP1

Caption: Schematic model depicting the possible mechanisms of nobiletin-mediated inhibition of renal cancer cell proliferation. AKT regulates the translocation of STAT3 and YY1AP1 to the nucleus. Nobiletin inhibits the SRC/AKT pathway and reduces STAT3 and YY1AP1 activation, thus contributing to the inhibition of cell proliferation.
